Scheme depicting the different outcomes caused by the presence of progerin and prelamin in cells
Lamins in development, tissue maintenance and stress. Noam Zuela, et al. EMBO Rep. 2012 Dec;13(12):1070-1078. PMC3512410, F2

A scheme depicting the different outcomes caused by the presence of progerin and prelamin in cells. The boxed hollow arrows show an increase and decrease in the mentioned phenotype. Each pathway is indicated by a different colour. The red boxes represent final outcomes. ATM, ataxia telangiectasia mutated; ATR, ataxia telangiectasia and Rad3-related; DDR, DNA damage response; DSB, double-strand break; HR, homologus recombination; LAP2α, lamina-associated polypeptide 2 isoform alpha; mRNA, microRNA; NHEJ, non-homologus end joining; NURD, nucleosome remodelling and histone deacetylation; pChk1/2, checkpoint kinase 1/2; ppRb, hyperphosphorylated retinoblastoma; RBBP4/7, retinoblastoma binding protein 4/7; Runx2, runt-related transcription factor 2; VSMC, vascular smooth muscle cell.

Possible Homo sapiens genes, matched automatically to the figure's text: CTNNB1, RBBP4, RUNX2, ATM, ATR
